Organism: Bacillus cytotoxicus (strain DSM 22905 / CIP 110041 / 391-98 / NVH 391-98)

Sub-pathway: L-leucine from 3-methyl-2-oxobutanoate
Step 1 of 4: 2-isopropylmalate synthase, gene leuA (Bcer98_1123), UniProt A7GMU1, EC 2.3.3.13
  3-methyl-2-oxobutanoate + acetyl-CoA + H2O = (2S)-2-isopropylmalate + CoA + H(+) [RHEA:21524]
  Cofactors: Mn(2+)
  Location: Cytoplasm
  Function: Catalyzes the condensation of the acetyl group of acetyl-CoA with 3-methyl-2-oxobutanoate (2-ketoisovalerate) to form 3-carboxy-3-hydroxy-4-methylpentanoate (2-isopropylmalate).
  Evidence for the pathway: by sequence model
Step 2 of 4: 3-isopropylmalate dehydratase large subunit, gene leuC (Bcer98_1125), UniProt A7GMU3, EC 4.2.1.33
  (2R,3S)-3-isopropylmalate = (2S)-2-isopropylmalate [RHEA:32287]
  Cofactors: [4Fe-4S] cluster
  Function: Catalyzes the isomerization between 2-isopropylmalate and 3-isopropylmalate, via the formation of 2-isopropylmaleate.
  Evidence for the pathway: by sequence model
Step 2 of 4: 3-isopropylmalate dehydratase small subunit, gene leuD (Bcer98_1126), UniProt A7GMU4, EC 4.2.1.33
  (2R,3S)-3-isopropylmalate = (2S)-2-isopropylmalate [RHEA:32287]
  Evidence for the pathway: by sequence model

Pathway: L-leucine biosynthesis (amino-acid biosynthesis) in Bacillus cytotoxicus (strain DSM 22905 / CIP 110041 / 391-98 / NVH 391-98).
